Tetrahydrofolate interconversion in Alkalilimnicola ehrlichii (strain ATCC BAA-1101 / DSM 17681 / MLHE-1)

Class: One-carbon metabolism

Member: Bifunctional protein FolD, gene folD (Mlg_0591), UniProt Q0AB42, EC 1.5.1.5, 3.5.4.9
  (6R)-5,10-methylene-5,6,7,8-tetrahydrofolate + NADP(+) = (6R)-5,10-methenyltetrahydrofolate + NADPH [RHEA:22812]
  (6R)-5,10-methenyltetrahydrofolate + H2O = (6R)-10-formyltetrahydrofolate + H(+) [RHEA:23700]
  Function: Catalyzes the oxidation of 5,10-methylenetetrahydrofolate to 5,10-methenyltetrahydrofolate and then the hydrolysis of 5,10-methenyltetrahydrofolate to 10-formyltetrahydrofolate.
  Evidence for the pathway: by sequence model
Member: Serine hydroxymethyltransferase, gene glyA (Mlg_0373), UniProt Q0ABQ9, EC 2.1.2.1
  (6R)-5,10-methylene-5,6,7,8-tetrahydrofolate + glycine + H2O = (6S)-5,6,7,8-tetrahydrofolate + L-serine [RHEA:15481]
  Cofactors: pyridoxal 5'-phosphate
  Location: Cytoplasm
  Function: Catalyzes the reversible interconversion of serine and glycine with tetrahydrofolate (THF) serving as the one-carbon carrier. This reaction serves as the major source of one-carbon groups required for the biosynthesis of purines, thymidylate, methionine, and other important biomolecules. Also exhibits THF-independent aldolase activity toward beta-hydroxyamino acids, producing glycine and aldehydes, via a retro-aldol mechanism.
  Evidence for the pathway: by sequence model
